# High affinity cAMP-specific and IBMX-insensitive 3',5'-cyclic phosphodiesterase 8B (gene PDE8B, UniProt O95263, HMDBP00630, locus 5q13.3); also called Cell proliferation-inducing gene 22 protein, HsPDE8B

Organism: Homo sapiens
EC: 3.1.4.53
Location: Cytoplasmic
General function: Involved in catalytic activity
Specific function: Hydrolyzes the second messenger cAMP, which is a key regulator of many important physiological processes. May be involved in specific signaling in the thyroid gland.
Domains: PAS (PF00989), PDEase_I (PF00233), Response_reg (PF00072), PDE8 (PF08629)

## Reactions
Adenosine 3',5'-cyclic phosphate+ Water = Adenosine monophosphate Adenosine 3',5'-cyclic phosphate (experimental data)
Cyclic AMP + Water = Adenosine monophosphate (experimental data; R00191)
Cyclic GMP + Water = Guanosine monophosphate (experimental data; R01234)

## Associated metabolites
Cyclic AMP; Adenosine monophosphate; Cyclic GMP; Guanosine monophosphate; Water; Ketotifen (PMID 1702263)

## Pathways
3',5'-cyclic AMP degradation; Morphine addiction (map05032); Purine metabolism (map00230)

## Gene Ontology
Biological process: regulation of transcription, DNA-dependent; intracellular signal transduction; negative regulation of insulin secretion; cyclic nucleotide metabolic process; cAMP catabolic process
Cellular component: cytosol
Function: hydrolase activity, acting on ester bonds; catalytic activity; hydrolase activity; phosphoric ester hydrolase activity; molecular transducer activity; signal transducer activity; phosphoric diester hydrolase activity; cyclic-nucleotide phosphodiesterase activity; 3',5'-cyclic-nucleotide phosphodiesterase activity; two-component response regulator activity
Molecular function: metal ion binding; 3',5'-cyclic-nucleotide phosphodiesterase activity; phosphorelay response regulator activity
Process: biological regulation; regulation of biological process; regulation of metabolic process; regulation of macromolecule metabolic process; regulation of gene expression; regulation of transcription; regulation of transcription, dna-dependent; regulation of cellular process; signal transduction; signaling process; signal transmission; two-component signal transduction system (phosphorelay)

## References
PMID 15489334, PMID 18669648, PMID 18691976, PMID 17974005, PMID 12372422, PMID 12681444, PMID 9784418